Regulon: GcvA regulon
Organism: Shewanella baltica OS155
Source: RegPrecise 3
Regulator type: Transcription factor
Regulation mode: activator (repressor)
Size: 11 genes in 7 operons
Method: comparative genomics reconstruction; positions are relative to the first gene's start codon
Biological process: Glycine metabolism
Effector: Glycine
Regulator family: LysR
Regulator locus tag: Sbal_1364
Regulog: GcvA - Shewanellaceae

Regulated operons:
- SO3987. Site: ATTAGTATAACTAAT at -109 (score 5.6). Genes: SO3987 (Sbal_0787): hypothetical protein.
- SO3342. Site: ATTAATTTTTCTAAT at -97 (score 5). Genes: SO3342 (Sbal_3015): putative membrane protein.
- SO2753. Site: ATTAGTAATTCTAAT at -254 (score 5.6). Genes: SO2753 (Sbal_1741): Prolyl endopeptidase (EC 3.4.21.26).
- sdaA. Site: ATTTAAAAAACTAAT at -197 (score 4.4). Genes: sdaA (Sbal_2417): L-serine dehydratase 1 (EC 4.3.1.17).
- gcvT-gcvH-gcvP. Site: ATGAGAAAATCTAAT at -348 (score 5.5). Genes: gcvT (Sbal_0617): Aminomethyltransferase (glycine cleavage system T protein) (EC 2.1.2.10); gcvH (Sbal_0618): Glycine cleavage system H protein; gcvP (Sbal_0619): Glycine dehydrogenase [decarboxylating] (glycine cleavage system P protein) (EC 1.4.4.2).
- gcvA-SO1534. Site: ATTAGAAAAACTAAT at -38 (score 5.6). Genes: gcvA (Sbal_1364): Glycine cleavage system transcriptional activator GcvA; SO1534 (Sbal_1365): Predicted hydrolase of the alpha/beta-hydrolase fold.
- kbl-tdh. Site: ATTAGTTTTTATAAT at -148 (score 5). Genes: kbl (Sbal_0058): 2-amino-3-ketobutyrate coenzyme A ligase (EC 2.3.1.29); tdh (Sbal_0057): L-threonine 3-dehydrogenase (EC 1.1.1.103).
